Relations of Homo sapiens CXCL12 in Comparative Toxicogenomics Database, through Pathway Commons
This database curates links between chemicals and genes. Its gene-to-gene pairs are inferred by rule, often only because both genes are linked to the same chemical, so the cited papers may not show a direct effect.

CXCL12 catalyses a step that precedes the step catalysed by PTH [PMID 10984371, 11872090, 15891005]; VDR [PMID 10984371, 11872090, 15883634, 16048257].
CXCL12 changes the state of AKT1; ALG2 [PMID 10984371, 11872090, 18997320]; ALOX5 [PMID 7577949, 10984371, 11872090]; ALPP [PMID 10984371, 11872090, 16815919]; ANXA5 [PMID 10984371, 11578147, 11872090, 16076491]; AOC1 [PMID 10984371, 11872090, 12072962]; BID [PMID 10984371, 11872090, 19284563]; CALM1 [PMID 10984371, 11872090, 15381065, 15628869]; CAPN1 [PMID 10984371, 11872090, 31398423]; CASR [PMID 10984371, 11872090]; CCND1 [PMID 19584281]; CDK5R1 [PMID 10984371, 11872090, 18242949]; CP [PMID 10984371, 11872090, 17242517]; ESR2 [PMID 19584281]; F8 [PMID 10984371, 11513607, 11872090]; GABBR1 [PMID 10984371, 11872090, 15627515]; GABBR2 [PMID 10984371, 11872090, 15627515]; GAST [PMID 9277405, 10984371, 11872090]; IL1B [PMID 10984371, 11872090, 21320518]; IL2 [PMID 10984371, 11872090, 21320518]; ITGB1BP2 [PMID 10984371, 11872090, 23184943]; ITIH1 [PMID 10984371, 11872090, 16768462]; ITIH2 [PMID 10984371, 11872090, 16768462]; MAPK1; MAPK3.
CXCL12 changes the state of MARCO [PMID 10984371, 11872090, 18836211]; MGP [PMID 10984371, 11872090, 18369157]; MMP2 [PMID 10984371, 11872090, 22314268]; MMP9 [PMID 10984371, 11872090, 22314268]; MYL9; NFKBIA; NOS3; OCLN [PMID 10984371, 11054866, 11872090]; PCDH19 [PMID 10984371, 11872090, 18469813]; PRL [PMID 6197504, 10984371, 11872090]; PRLR [PMID 6197504, 10984371, 11872090]; PTK2 [PMID 10640419, 10753828, 10984371, 11054866, 11369622, 11872090 and 3 more]; RYR1 [PMID 10984371, 11872090, 15381065, 15628869]; S100A13 [PMID 10984371, 11872090, 16766622]; S100A2 [PMID 10984371, 11872090, 17239974]; S100A8 [PMID 10984371, 11872090, 17050004]; S100A9 [PMID 10984371, 11872090, 17050004]; SOD1 [PMID 10984371, 11872090]; SUGT1 [PMID 10984371, 11872090, 23184943]; TJP1 [PMID 10984371, 11054866, 11872090]; TNFAIP6 [PMID 10984371, 11872090, 16768462]; TNNC1 [PMID 10984371, 11872090, 18212018]; UMOD [PMID 10984371, 11872090, 35263610]; VEGFA; WNT5A [PMID 10984371, 11872090, 24658506].
CXCL12 controls expression of ACKR3; CDH1; CDKN1A [PMID 17656649]; CEBPB [PMID 17656649]; CXCL8; CXCR4; FN1; GSN; MMP2; MMP9; MT2A; OCLN; PGR; PTEN; PTK2B [PMID 17656649]; SNAI1; SOD2; TWIST1; VEGFA; VIM.
CXCL12 has its expression controlled by EGF [PMID 24758408]; ESR1 [PMID 16912174, 18310284, 23384675, 24015267, 26435001]; ESR2 [PMID 18310284, 19059307]; HMOX1 [PMID 23390531]; INS [PMID 28628672]; NOG [PMID 27188386].
CXCL12 has its state changed by ABCG2 [PMID 24015267, 37660740]; ADIPOQ [PMID 19081562, 20549624]; AKR1C3 [PMID 19010312, 20036328, 20549624]; ALDH1A1 [PMID 17656649, 27793605]; ALDH1A2 [PMID 10862743, 12547725, 16166285, 16368932, 16818722, 16982809 and 4 more]; ALDH1A3 [PMID 16207763, 16836633, 17473173, 17526768, 17656649, 18831967 and 1 more]; BMP15 [PMID 20549624, 22366471]; BMP2 [PMID 20549624, 23313114]; CGA [PMID 19501113, 20378682, 20549624, 22451503]; CGB3 [PMID 8263139, 18191855, 19368227, 20130263, 20549624, 22429990 and 2 more]; CGB5 [PMID 8263139, 18191855, 19368227, 20130263, 20549624, 22429990 and 2 more]; CGB8 [PMID 8263139, 18191855, 19368227, 20130263, 20549624, 22429990 and 2 more]; COMT [PMID 15288375, 20549624]; CYP19A1 [PMID 9435150, 16024248, 16030167, 16054388, 16569475, 20549624 and 4 more]; CYP1A1 [PMID 20549624, 31374317]; CYP1A2 [PMID 12814970, 20549624]; CYP1B1 [PMID 15479032, 20549624]; CYP26A1 [PMID 17656649, 18059332]; CYP26B1 [PMID 17656649, 29379198]; CYP2C19 [PMID 9714305, 20549624]; CYP2D6 [PMID 21402134, 23559866]; CYP2E1 [PMID 15051535, 23559866]; CYP3A4 [PMID 20549624, 21402134, 22524704, 23559866]; CYP3A5 [PMID 21402134, 23559866]; ESR1 [PMID 16061840, 20549624, 24015267, 26435001, 31689473].
CXCL12 has its state changed by ESRRA [PMID 20351196, 20549624]; FGF8 [PMID 20549624]; FGF9 [PMID 20549624, 22798350]; FSHB [PMID 8263139, 17028438, 18535249, 19081562, 19501113, 20549624 and 12 more]; GCLC [PMID 18556457, 24015267, 26138014]; GDF9 [PMID 20549624, 22366471]; HCAR2 [PMID 16386710, 17656649]; HCAR3 [PMID 16386710, 17656649]; HMOX1 [PMID 17656649, 21660147]; HSD17B1 [PMID 16054388, 18855374, 20549624]; HSD17B12 [PMID 16166196, 17280614, 17641292, 20549624]; HSD17B2 [PMID 16054388, 20549624]; HSD17B4 [PMID 16054388, 20549624]; HSD17B7 [PMID 16054388, 20549624]; IGF1 [PMID 17656051, 19081562, 20549624, 21239528, 21315524, 22798350 and 2 more]; IGF2 [PMID 20549624, 24055520]; LHB [PMID 8263139, 19394185, 20549624, 23433069]; MPO [PMID 1666626, 23559866]; MT1A [PMID 22995156, 24015267]; MT2A [PMID 20303360, 21328412, 24015267]; NAMPT [PMID 20549624, 23315983]; PPARG [PMID 17656649]; PRL [PMID 2943108, 12650681, 20549624]; PTGDS [PMID 16386710, 17656649]; PTGS1 [PMID 16386710, 17656649].
CXCL12 has its state changed by RDH10 [PMID 16982809, 17656649]; SDR16C5 [PMID 17656649, 27793605]; SLC11A2 [PMID 12388109, 22562489, 24015267, 28904291]; SLC22A6 [PMID 20549624, 21244849]; SLC39A14 [PMID 24015267, 28904291]; SLC39A8 [PMID 18556457, 22345571, 24015267, 26102734, 26138014, 34822840]; SLC47A1 [PMID 24015267, 27871888]; SLC47A2 [PMID 24015267, 27871888]; SP1 [PMID 18556457, 26138014]; SULT1E1 [PMID 20549624]; TGFB1 [PMID 18635743, 20549624]; TNF [PMID 16030167, 20549624, 22345571, 24015267]; TRPM7 [PMID 24015267, 32080757]; TRPV5 [PMID 23968883, 24015267]; TRPV6 [PMID 21146870, 23968883, 24015267].
CXCL12 is affected by (+)-catechin [PMID 24763279]; 1,1,1-trichloro-2,2-bis(4-hydroxyphenyl)ethane [PMID 22549810]; 1,4-benzoquinone [PMID 22960397]; 1-bromopropane [PMID 23384675]; 14-Deoxy-11,12-didehydroandrographolide [PMID 22101062]; 17alpha-ethynylestradiol [PMID 20549624, 27368154]; 17beta-estradiol [PMID 15913882, 15986123, 17555868, 17872378, 17984146, 18556351 and 19 more]; 17beta-hydroxy-5alpha-androstan-3-one [PMID 15953861]; 2,2',4,4',5,5'-hexachlorobiphenyl [PMID 22262711]; 2,3,7,8-tetrachlorodibenzodioxine [PMID 16054899, 16267337, 16960034, 17517823, 17555868, 18796159 and 5 more]; 2-hydroxyethyl methacrylate [PMID 30517439]; 27-Hydroxycholesterol [PMID 17872378]; 3-isobutyl-1-methyl-7H-xanthine [PMID 28628672]; 5-aza-2'-deoxycytidine [PMID 19289100, 20562917]; 5-azacytidine [PMID 19748759]; 8'-apo-beta,psi-caroten-8'-al [PMID 17034753]; 8-Br-cAMP [PMID 22079614]; Arsenic Trioxide [PMID 25047463]; CGP 52608 [PMID 28238834]; Calcium Phosphate [PMID 14600836]; DDT [PMID 25014179]; Dasatinib [PMID 17962511]; GW 1929 [PMID 18158351]; Glyphosate [PMID 17984146, 28711546]; Indeno[1,2,3-cd]pyrene [PMID 32251684].
CXCL12 is affected by ML-7 [PMID 11751986]; N-Acetyl-S-(1,2-dichlorovinyl)-cysteine [PMID 16844155]; N-acetyl-L-cysteine [PMID 26138014]; N-methyl-4-phenylpyridinium [PMID 32870474]; Phytolaccoside E [PMID 36460195]; Resveratrol [PMID 16212921, 19167446, 23557933, 25815440, 28396216]; Rosiglitazone [PMID 18158351]; S-(1,2-dichlorovinyl)-L-cysteine [PMID 33725128, 35811015]; Y-27632 [PMID 11751986]; acrylamide [PMID 32763439]; afimoxifene [PMID 20549624, 21233418]; aflatoxin B1 [PMID 30157460]; all-trans-retinoic acid [PMID 17656649, 31600526]; apigenin [PMID 23384675, 28396216]; aristolochic acid A [PMID 34677723]; asbestos [PMID 25162674]; belinostat [PMID 26272509, 27188386]; benzo[a]pyrene [PMID 27901495]; benzo[a]pyrene diol epoxide I [PMID 20382639]; benzo[e]pyrene [PMID 30157460]; beta-carotene [PMID 17034753]; bis(2-chloroethyl) sulfide [PMID 33491125]; bisphenol A [PMID 20549624, 22549810, 23384675, 27368154, 28628672, 28711546 and 3 more]; boron molecular entity [PMID 30684454]; butanal [PMID 26079696].
CXCL12 is affected by cadmium atom [PMID 21120746, 24015267]; cadmium dichloride [PMID 12160620, 26138014]; calcium phosphate [PMID 14600836]; cetrorelix [PMID 21062912]; clofibric acid [PMID 21214675]; clomiphene [PMID 26865669]; cobalt dichloride [PMID 22652775]; cosmetic [PMID 33325755]; coumestrol [PMID 18310284, 19167446, 23384675, 28396216]; curcumin [PMID 18660423]; cyclosporin A [PMID 19770486, 27989131, 33631201]; daidzein [PMID 23384675, 28396216]; dexamethasone [PMID 28628672]; diethylstilbestrol [PMID 26865669]; dioxygen [PMID 17476338, 18227068, 21048024, 22652775, 22711276, 26516004]; dorsomorphin [PMID 27188386]; entinostat [PMID 26272509, 27188386, 32870474]; estrogen [PMID 16912174, 19797619, 21233418, 25014179]; estrone [PMID 26865669]; etoposide [PMID 22363485]; flame retardant [PMID 33325755]; fulvestrant [PMID 17872378, 19584281, 22549810, 26435001, 26865669]; gadodiamide [PMID 20959327]; genistein [PMID 20549624, 22549810, 26865669, 28396216]; glyceollin [PMID 19797619].
CXCL12 is affected by heparin [PMID 20201787]; hexestrol [PMID 26865669]; hydroquinone [PMID 22960397, 23559866]; indometacin [PMID 28628672]; irinotecan [PMID 18927307]; isotretinoin [PMID 20436886]; lipopolysaccharide [PMID 28693884, 35811015]; liquiritigenin [PMID 28396216]; loliolide [PMID 36707041]; melphalan [PMID 22363485]; mestranol [PMID 26865669]; methapyrilene [PMID 30157460]; methotrexate [PMID 17400583]; methoxychlor [PMID 27368154]; mifepristone [PMID 17584828]; nickel dichloride [PMID 18437699]; niclosamide [PMID 36318118]; oxaliplatin [PMID 17762391]; p-chloromercuribenzoic acid [PMID 26272509]; panobinostat [PMID 26272509, 27188386]; perfluorooctanoic acid [PMID 33325755]; phorbol 13-acetate 12-myristate [PMID 22643241]; phytoestrogen [PMID 33325755]; picene [PMID 32251684]; pioglitazone [PMID 18158351].
CXCL12 is affected by plasticiser [PMID 33325755]; plerixafor [PMID 12220670, 18660423, 24157575]; polychlorobiphenyl [PMID 21334430]; progesterone [PMID 20660070, 21795739]; propanal [PMID 26079696]; propofol [PMID 36207479]; raloxifene hydrochloride [PMID 19059307, 20549624, 21185374, 26865669]; ritonavir [PMID 26626330]; rotenone [PMID 32870474]; sevoflurane [PMID 36207479]; silicon dioxide [PMID 25895662]; sodium arsenite [PMID 17879257, 36209798]; tamoxifen [PMID 19059307, 19748759, 19797619, 24758408, 25123088]; telmisartan [PMID 18158351]; tetraphene [PMID 22643241]; titanium dioxide [PMID 19695317, 23557971]; trichostatin A [PMID 19289100, 24935251, 26272509, 27188386]; triclosan [PMID 30510588]; tungsten molecular entity [PMID 28666766]; valproic acid [PMID 19136453, 21427059, 22045034, 23179753, 24383497, 24935251 and 7 more]; vorinostat [PMID 26272509, 27188386]; zearalenone [PMID 27757495, 28396216]; zoledronic acid [PMID 24714768].
CXCL12 is in a complex with CEBPB; ESR1; FOS; JUN; RORA.